PFU1 (SGD:S000002714)
GO-CAM causal activity model. Organism: Saccharomyces cerevisiae S288C.

Annotated activities:
- PFU1 acts in SCF-dependent proteasomal ubiquitin-dependent protein catabolic process [sequence alignment: PMID 9635407]
- PFU1 has protein-macromolecule adaptor activity [sequence alignment: PMID 9635407]
Other statements:
- PFU1 (part of SCF ubiquitin ligase complex) [physical interaction: PMID 14747994]